Nitrofurans
Sus scrofa, Comparative Toxicogenomics Database, MeSH D009581

Interactions in context:
- DLD protein results in increased reduction of Nitrofurans (PMID 2173592)
